# The Glycodendrimer Carrier (Glycodendrimer) Family (TC 2.B.38)

Transporter Classification Database family. Class 2: Electrochemical Potential-driven Transporters; subclass 2.B: Nonribosomally synthesized porters.

The Glycodendrimer Carrier (Glycodendrimer) Family Fludarabine, a nucleoside analogue antimetabolite, has complicated pharmacokinetics requiring facilitated transmembrane transport and intracellular conversion to a triphosphate nucleotide form (Ara-FATP), causing it to be susceptible to emergence of drug resistance. Gorzkiewicz et al. 2018 tested a strategy to improve its clinical efficacy by direct delivery of Ara-FATP utilizing a biocompatible glycodendrimer nanocarrier system. They presented results of a proof-of-concept experiment in several in vitro-cultured leukemic cell lines (CCRF, THP-1, U937) using noncovalent complexes of maltose-modified poly(propyleneimine) dendrimer and fludarabine triphosphate. Ara-FATP had limited cytotoxic activity relative to free nucleoside (Ara-FA), but complexation with the glycodendrimer (which does not otherwise influence cellular metabolism) drastically increased its toxicity. Moreover, transport via hENT1 was a limiting step in Ara-FA toxicity, while complexation with dendrimer allowed Ara-FATP to kill cells even in the presence of a hENT1 inhibitor. Thus, the use of glycodendrimers for drug delivery allowed the circumvention of naturally occurring drug resistance due to decreased transporter activity. Complex formation did not change the advantageous multifactorial intracellular pharmacodynamics of Ara-FATP, preserving its high capability to inhibit DNA and RNA synthesis and induce apoptosis via the intrinsic pathway. In comparison to other nucleoside analogue drugs, fludarabine is an optimal candidate for maltose glycodendrimer-mediated drug delivery in antileukemic therapy.